Notch signaling pathway
Gallus gallus pathway, WikiPathways WP798
This pathway was inferred from Homo sapiens pathway WP268(r29891)] with a 76% conversion rate.
Classified as: Notch signaling pathway

The Notch signaling pathway is an evolutionarily conserved, intercellular signaling mechanism essential for proper embryonic development in all metazoan organisms in the Animal kingdom. The Notch proteins (Notch1-Notch4 in vertebrates) are single-pass receptors that are activated by the Delta (or Delta-like) and Jagged/Serrate families of membrane-bound ligands. They are transported to the plasma membrane as cleaved, but otherwise intact polypeptides.

Interactions (the order is not curated; it follows the arrows of the diagram):
1. (MAML1, CREBBP, NP_989660.1, MAML3, Q90ZI1_CHICK) -> (RBPSUHL, RBPJ)
2. (RBPSUHL, RBPJ) is linked to Q5ZLZ2_CHICK
3. (DVL3, DVL2, NP_001026044.1) -| (NOTCH3, Q9DEC9_CHICK, NOTCH4, NOTCH1)
4. (NOTCH3, Q9DEC9_CHICK, NOTCH4, NOTCH1) -> (DTX3, DTX2, DTX3L, DTX1, Q9IAK2_CHICK)
5. (NOTCH3, Q9DEC9_CHICK, NOTCH4, NOTCH1) -> NICD + MAPK signaling pathway
6. NICD -> DNA
7. DNA -> (NP_001012713.1, HES1 (HES4))
8. DNA -> PTCRA
9. (NP_990166.1, NUMBL) -| (NOTCH3, Q9DEC9_CHICK, NOTCH4, NOTCH1)
10. (DLL3, NP_990304.1, DLL4) -> (NOTCH3, Q9DEC9_CHICK, NOTCH4, NOTCH1) (promoted by (LFNG_CHICK, RFNG_CHICK, MFNG))
11. (PSN2_CHICK, APH1B, TNF, APH1A (APH1B), NP_001004413.2, PSN1_CHICK) -> (NOTCH3, Q9DEC9_CHICK, NOTCH4, NOTCH1)
12. (O42347_CHICK, JAG1) -| (NOTCH3, Q9DEC9_CHICK, NOTCH4, NOTCH1)
13. NP_001008682.1 -> (NOTCH3, Q9DEC9_CHICK, NOTCH4, NOTCH1)
14. MAPK signaling pathway -> gene expression (dashed line)

Also drawn, without a connecting line: (HDAC1_CHICK, NCOR2, KCNJ5, NP_001012908.1, CTBP2, HDAC2_CHICK)

Genes and proteins (39): MAML1, PSN2_CHICK, APH1B, RBPSUHL, DVL3, O42347_CHICK, HDAC1_CHICK, JAG1, DTX2, NP_990166.1, LFNG_CHICK, NCOR2, PTCRA, DVL2, CREBBP, DTX3L, NP_989660.1, DTX1, NP_001008682.1, Q9DEC9_CHICK, NP_990304.1, RBPJ, NP_001026044.1, DLL4, RFNG_CHICK, NP_001004413.2, NOTCH1, KCNJ5, NP_001012908.1, Q5ZLZ2_CHICK, MFNG, NP_001012713.1, HES4, Q9IAK2_CHICK, PSN1_CHICK, MAML3, CTBP2, Q90ZI1_CHICK, HDAC2_CHICK

Diagram labels: Notch Intracellular Domain; g-secretase complex; co-repressor complex; Ras/Map
Notes on components:
- RBPJ: aka RBP-Jkappa aka CBF1. Serves as a co-factor for the processed notch receptor after translocation to the nucleus to activate down-stream notch transcription. PMID: 15187023. In the nucleus, NIC (processed notch) regulates transcription through association with the DNA-binding protein RBP-J (also known as CBF1, KBF2, or CSL). The primary gene targets of RBP-J include members of the hairy and enhancer of split (HES) and hairy related transcription factor (HRT) families of basic-helix-loop-helix transcriptional repressors. In the absence of NIC, RBP-J actively represses transcription by way of recruitment of a corepressor complex.8 Nuclear translocation of NIC leads to dissociation of repressor proteins from RBP-J and formation of a coactivator complex.9-13. PMID: 15194757. RBP-J is a downstream target of the Notch pathway, a conserved signal transduction pathway that is important in development and cell fate determination (43). The intracellular domain (ICD) of activated Notch is released from the membrane through proteolytic cleavage and is translocated to the nucleus, where it is directed to target promoters through interaction with RBP-J (47, 68). RBP-J is a repressor in the ground state; its interaction with Notch ICD relieves this repression and turns on target genes. Interestingly, KSHV is not the only virus that has parasitized this pathway. Several viral transcription factors, e.g., EBNA2 and EBNA3 of Epstein-Barr virus and the 13S isoform of adenovirus E1A, are known to bind and activate target genes via RBP-J interactions (1, 22, 25, 26, 29). In all cases, the viral proteins target the same (central repressive) domain of RBP-J that is targeted by Notch, although KSHV RTA is capable of interactions with an additional region of RBP-J in vitro (33). RBP-J can bind RTA and recruit it to its cognate recognition site; when this happens, the activation function of RTA can relieve RBP-J-mediated repression and upregulate expression of the targeted gene. EMSA studies reveal that both sites A and C can bind to RBP-J; sequence inspection reveals that site A is a novel functional variant of known RBP-J recognition sites.  
References:
- Weinmaster G (1997) The ins and outs of notch signaling. Mol Cell Neurosci. PMID 9245493